Peptidoglycan biosynthesis in Klebsiella oxytoca

Class: Cell wall biogenesis

Member: Biosynthetic peptidoglycan transglycosylase, gene mtgA, UniProt Q48465, EC 2.4.99.28
  [GlcNAc-(1->4)-Mur2Ac(oyl-L-Ala-gamma-D-Glu-L-Lys-D-Ala-D-Ala)](n)-di-trans,octa-cis-undecaprenyl diphosphate + beta-D-GlcNAc-(1->4)-Mur2Ac(oyl-L-Ala-gamma-D-Glu-L-Lys-D-Ala-D-Ala)-di-trans,octa-cis-undecaprenyl diphosphate = [GlcNAc-(1->4)-Mur2Ac(oyl-L-Ala-gamma-D-Glu-L-Lys-D-Ala-D-Ala)](n+1)-di-trans,octa-cis-undecaprenyl diphosphate + di-trans,octa-cis-undecaprenyl diphosphate + H(+) [RHEA:23708]
  Location: Cell inner membrane; Single-pass membrane protein
  Function: Peptidoglycan polymerase that catalyzes glycan chain elongation from lipid-linked precursors.
  Evidence for the pathway: by sequence model
